Candidate Homo sapiens genes, from OCR of the figure and alias matching: SMAD3, SMAD2, SMAD7
Candidate Mus musculus genes, from OCR of the figure and alias matching: Smad3, Smad2, Smad7

Caption: Proposed anti‐fibrotic mechanism of oral HPβ‐CD Angiotensin‐(1‐7) treatment. Ang‐(1‐7) downregulates pro‐fibrotic CTGF expression while upregulating anti‐fibrotic SMAD7, ultimately reducing collagen I and III deposition and promoting better skeletal muscle recovery after injury. The figure nicely illustrates the molecular pathway from the muscle injury (top) through the cellular signalling cascade (dotted box) to the therapeutic outcomes (right side with the exercise figure and research bench)
Paper: Therapeutic Efficacy of HPβ‐CD‐Angiotensin‐(1‐7) Oral Formulation in Muscle Injury Recovery in Rat. Nádia Lúcia Totou, et al. J Cell Mol Med. 2025 Sep;29(18). PMC12451399, F5
Pathway figure: Proposed anti‐fibrotic mechanism of oral HPB‐CD Angiotensin‐(1‐7) treatment
